Caption: The biosynthetic pathway of tryprostatin/spirotryprostatin/fumitremorgin-class fungal metabolites
Paper: Genomics-directed activation of cryptic natural product pathways deciphers codes for biosynthesis and molecular function. Yuta Tsunematsu. J Nat Med. 2021;75(2):261-274. PMC7902601, Fig. 2
Pathway figure: Biosynthetic pathway of tryprostatin/spirotryprostatin/fumitremorgin-class fungal metabolites
